Organism: Homo sapiens
Source: UbiBrowser, known E3 ligase substrates

Substrates (6):
- TRAF7 (TNF receptor associated factor 7): PMID 14743216
- TP53 (tumor protein p53): PMID 23128672
- KLF4 (KLF transcription factor 4): PMID 31730901
- IKBKG (inhibitor of nuclear factor kappa B kinase regulatory subunit gamma): PMID 21518757
- TBK1 (TANK binding kinase 1): PMID 37086853
- RELA (RELA proto-oncogene, NF-kB subunit): PMID 21518757

E3 family: RING
E3 ubiquitin ligase: TRAF7 (TNF receptor associated factor 7)
